Bradanicline
KEGG drug group DG01849

Members:
  D10613  Bradanicline (USAN/INN)
  D10693  Bradanicline hydrochloride (USAN)
